Pramipexole Predicted Metabolism Pathway (SMP0174611, PW176286)

Organism: Homo sapiens
Category: Metabolic

Description:
Metabolites of Pramipexole are predicted with biotransformer.

Proteins:
Cytochrome P450 3A4 (CYP3A4, P08684)

Compounds and other labels in the diagram:
Liver; Pramipexole

References:
PMID 35536252, PMID 11181494, PMID 3460094, PMID 3267210